MAPK13 (mitogen-activated protein kinase 13)
Homo sapiens, Phospho.ELM

Substrates and sites (2):
- EEF2K (eukaryotic elongation factor 2 kinase): S359 ILRGTEEKCGSPRVRTLSGSR; PMID 12171600
- STMN1 (stathmin 1): S25 ASGQAFELILSPRSKESVPEF; S38 SKESVPEFPLSPPKKKDLSLE; PMID 9731215
